ICAM1 (Homo sapiens): relations recorded in Comparative Toxicogenomics Database
Pathway Commons computed the links between genes from records about chemicals. Many just mean that two genes share a chemical or a treatment in the cited papers.

ICAM1 changes the state of RELA [PMID 20351055].
ICAM1 controls expression of F3; HMOX1 [PMID 17973899]; ITGAM [PMID 18055984]; TGFB1; TIMP1 [PMID 22198381]; TNF [PMID 12538815].
ICAM1 has its expression controlled by ADIPOQ; AGT; AHR; ALB; ARHGEF2 [PMID 22226621]; ATG5 [PMID 24145604]; BCL2; BCL6 [PMID 23737761]; BECN1 [PMID 24145604]; CASR [PMID 19781536]; CAV1 [PMID 35349355]; CCL2; CDC42 [PMID 22166487]; CXCL8; CYBA [PMID 18414230]; CYP3A4 [PMID 22785256]; EGR1 [PMID 32174113]; GEMIN4 [PMID 21600003]; GLRX; HIF1A; HMGB1 [PMID 28294475]; HMOX1 [PMID 19371606, 19608869, 20116392, 26968795]; HRH2 [PMID 11752121]; IFNG [PMID 21878375]; IL18.
ICAM1 has its expression controlled by IL1A; IL1B [PMID 14762100, 21878375]; IL1RN [PMID 32316988]; IL6 [PMID 29329563]; INS [PMID 28628672]; JUN [PMID 22166487]; KL [PMID 33458837]; LPL; LY96 [PMID 28063877]; MLLT11; MMP9 [PMID 26637202]; MPO [PMID 21242819]; MYD88 [PMID 24080332]; NFE2L2 [PMID 19608869, 20116392, 35724838]; NFKB1 [PMID 10760263, 23114885]; NLRP3 [PMID 26901245]; NOG [PMID 27188386]; NQO1 [PMID 20351055]; NTN1; POSTN [PMID 32344006]; PPARA [PMID 31499122]; PPARG [PMID 11401521, 19417127]; PRKCD [PMID 8894620, 25523949]; PRKCZ [PMID 20920494]; PTHLH [PMID 25035110].
ICAM1 has its expression controlled by RAC1 [PMID 22166487]; REL [PMID 23114885]; RELA [PMID 10760263, 23114885, 24436987, 24513509, 29329563, 35724838]; RHOA [PMID 22226621]; RIGI [PMID 27183587]; SIRT1 [PMID 24145604]; SIRT2 [PMID 29800573]; SIRT3 [PMID 25522270, 27125970, 34780879]; SMIM20 [PMID 32017913]; SOD2; TGFB1; TGFBI; TLR4 [PMID 22226621, 27183587]; TNF [PMID 8817062, 9176145, 12538815, 17880982, 21878375, 30096344 and 2 more]; TP53 [PMID 27634759]; TXN [PMID 20812253]; VEGFA [PMID 30654085].
ICAM1 has its state changed by AGL [PMID 15304054, 24700805]; AGT; AHR [PMID 8738555, 15304054]; AKR1C3 [PMID 21910479, 28214884]; AKR7A2 [PMID 21910479, 28214884]; ALB [PMID 11961005, 28214884]; ALOX5 [PMID 10698703, 28214884]; AOC3 [PMID 16081681, 28214884]; APP [PMID 12192006, 24276282, 28214884]; ATP7A [PMID 28214884, 29058724]; CA1 [PMID 16606632, 23720494]; CAT [PMID 7491977, 9825118, 11297530, 11641398, 18930813, 19231354 and 7 more]; CSF2 [PMID 28214884, 37871686]; CYP17A1 [PMID 16702327, 29740324]; CYP1A1 [PMID 15276085, 18539414, 25061110, 27137136, 28214884]; CYP1A2 [PMID 15276085, 18539414, 25061110, 27137136, 28214884]; CYP1B1 [PMID 15276085, 18539414, 27137136, 28214884]; CYP2A13 [PMID 27137136, 28214884]; CYP2C9 [PMID 25061110, 28214884]; CYP2D6 [PMID 25061110, 28214884]; CYP2E1 [PMID 25061110, 28214884]; CYP3A4 [PMID 25061110, 28214884]; CYP4A11 [PMID 25061110, 28214884]; DCXR [PMID 28214884, 28595002]; DEK [PMID 15304054, 28558019].
ICAM1 has its state changed by EGF [PMID 1502195, 16606632]; ERN1 [PMID 28973481]; ESR1 [PMID 15304054, 31520823]; FAM66C [PMID 15304054, 34418280]; FGF21 [PMID 15304054, 15902306]; G3BP1 [PMID 15304054, 35945655]; GPX1 [PMID 8824885, 28214884]; HIF1A [PMID 28973481]; HNF1B [PMID 15304054, 32623698]; HSPA1B [PMID 16513158, 16606632]; HTN3 [PMID 18975018, 28214884]; IAPP [PMID 23793354, 28214884]; IFNA1 [PMID 16005709, 16606632]; IFNA13 [PMID 16005709, 16606632]; IFNG [PMID 16606632, 19306086, 24518246, 28214884]; IGF1 [PMID 15304054, 22843358, 28214884, 29330302]; IL13 [PMID 24518246, 28214884]; IL1A [PMID 1502195, 9278552, 16606632]; IL1B [PMID 1502195, 10802230, 16606632, 28214884]; IL6 [PMID 16513158, 16606632, 20471814, 21333594]; INS [PMID 3511099, 7956951, 8725009, 8895337, 9589670, 11162573 and 22 more]; KCND2 [PMID 15304054, 34418280]; LEP [PMID 10965932, 16606632]; LPL [PMID 15304054, 20628023]; MCOLN1 [PMID 16606632, 20864526].
ICAM1 has its state changed by MIR182 [PMID 16606632, 22045813]; MIR183 [PMID 16606632, 22045813]; MIR23B [PMID 15304054, 34418280]; MIR96 [PMID 16606632, 22045813]; NAT2 [PMID 15304054]; NBDY [PMID 16606632, 23720494]; NGB [PMID 16606632, 19154338]; NPPB [PMID 16333235, 20339970, 23114885]; NQO1 [PMID 9343371, 15044633, 28214884]; NR0B2 [PMID 15304054, 22062806]; NR1I2 [PMID 15304054, 24204015, 26616219]; NUPR1 [PMID 15304054, 16822955]; PKM [PMID 15304054, 22574221]; PON2 [PMID 15304054, 16185677]; POR [PMID 20561902, 21215309, 25061110, 27558805, 28214884, 29058724]; PPARA [PMID 15304054, 20404010]; PPARG [PMID 15304054, 32623698]; PPCDC [PMID 16606632, 23720494]; PRDX1 [PMID 28214884]; PRKCD [PMID 25523949, 28214884]; PRNP [PMID 17112476, 28214884]; PSEN1 [PMID 16606632, 21239495]; RBP4 [PMID 15304054, 31228551]; RETN [PMID 14671216, 15304054]; RNASEL [PMID 15304054, 24651439].
ICAM1 has its state changed by SELENBP1 [PMID 18539414, 29255262]; SGK2 [PMID 15304054, 24204015]; SIRT6 [PMID 28214884, 36356655]; SLC11A2 [PMID 16606632, 19306086]; SLC2A1 [PMID 15304054, 21265952, 23615963]; SLC30A1 [PMID 16606632, 18615482]; SLC30A2 [PMID 16606632, 17065149, 17126599, 17349999, 19494234, 19496757]; SLC30A3 [PMID 16606632, 17349999]; SLC30A5 [PMID 16606632, 17234632]; SLC30A8 [PMID 16606632, 16984975]; SLC39A1 [PMID 11301334, 12888280, 14525987, 15322118, 16606632, 17126599 and 1 more]; SLC39A4 [PMID 12801924, 14709598, 15322118, 16606632, 17126599, 17202136]; SLC39A6 [PMID 12839489, 16606632, 17126599, 18272141]; SLC39A8 [PMID 16606632, 18390834]; SLC45A4 [PMID 28214884, 29058724]; SLC5A1 [PMID 15304054, 23927891]; SLCO1B1 [PMID 21665049, 28973481]; SNCA [PMID 28214884]; SOD1 [PMID 8824885, 28214884]; SOD2 [PMID 10464329, 11297530, 12538496, 16162655, 16910777, 18930813 and 5 more]; TNF [PMID 7532385, 7534305, 7956951, 9374527, 10802230, 12723939 and 8 more]; TRPM7 [PMID 16606632, 30770447]; TRPV5 [PMID 16606632, 23968883]; TRPV6 [PMID 16606632, 21146870]; VDR [PMID 23114885, 27450565].
ICAM1 has its state changed by VEGFA [PMID 28214884, 31162603]; XBP1 [PMID 28973481]; YWHAZ [PMID 15304054, 35945655].
ICAM1 is affected by (+)-Tetrandrine [PMID 31934280]; (+)-catechin [PMID 15465739, 26187476]; (+)-epicatechin-3-O-gallate [PMID 26187476]; (+)-taxifolin [PMID 12044887, 19103272]; (-)-anisomycin [PMID 21448188]; (-)-demecolcine [PMID 23649840]; (-)-epigallocatechin 3-gallate [PMID 26187476]; (20S)-ginsenoside Rh1 [PMID 21875580]; (R)-adrenaline [PMID 11163531]; (R)-noradrenaline [PMID 23114885]; (R,R,R)-alpha-tocopherol [PMID 22313677, 25551565]; 1'-acetoxychavicol acetate [PMID 15905586]; 1,1-bis(2-aminoethyl)-2-hydroxy-3-oxotriazane [PMID 18508964]; 1,10-phenanthroline [PMID 15560890]; 1,2,3,4,6-pentakis-O-galloyl-beta-D-glucose [PMID 16253226]; 1,2,5,6,9,10-hexabromocyclododecane [PMID 26718265]; 1-(5-Isoquinolinesulfonyl)-2-Methylpiperazine [PMID 11164475]; 1-chloro-2,4-dinitrobenzene [PMID 15737199, 19427879, 20417223, 21628959, 21742781, 29743441 and 2 more]; 1-fluoro-2,4-dinitrobenzene [PMID 19427879]; 1-nitropyrene [PMID 21540303]; 17beta-estradiol [PMID 12093828, 18692832, 20106945, 20226447, 21242819, 31614463]; 17beta-hydroxy-5alpha-androstan-3-one [PMID 16317058]; 2,2',4,4',5,5'-hexachlorobiphenyl [PMID 19632255, 22262711]; 2,3,7,8-tetrachlorodibenzodioxine [PMID 19770486, 20959002, 21041162, 21215274, 21846477, 22262711 and 2 more]; 2,4-dinitroiodobenzene [PMID 19427879].
ICAM1 is affected by 2-(2-amino-3-methoxyphenyl)chromen-4-one [PMID 22198381, 31934280]; 2-Hydroxy-6-(8,11,14-pentadecatrienyl)benzoic acid [PMID 18349320]; 2-amino-2-deoxy-D-galactopyranose [PMID 16431966]; 2-tert-butylhydroquinone [PMID 35724838]; 2-trans,6-trans,10-trans-geranylgeranyl diphosphate [PMID 10946302]; 22-Hydroxycholesterol [PMID 19426978]; 27-Hydroxycholesterol [PMID 19426978]; 3,3',4,4',5-pentachlorobiphenyl [PMID 20959002, 22262711, 26519613, 35618242]; 3,3',4,4'-tetrachlorobiphenyl [PMID 26519613]; 3,3',5,5'-tetrabromobisphenol A [PMID 26718265]; 3-isobutyl-1-methyl-7H-xanthine [PMID 28628672]; 3-methyladenine [PMID 24145604]; 4,4'-sulfonyldiphenol [PMID 30352284]; 4-methylhistamine [PMID 11752121, 12364868, 12538815]; 4-octylphenol [PMID 37207816]; 5-aza-2'-deoxycytidine [PMID 17545540, 17630775]; 5-fluorouracil [PMID 15886469]; 6-chloro-2,3,4,9-tetrahydro-1H-carbazole-1-carboxamide [PMID 24145604]; 7-ketocholesterol [PMID 15720832]; 9-phenanthrol [PMID 28214884]; AM-251 [PMID 22198381]; ATP [PMID 18508964]; Ac-Tyr-Val-Ala-Asp-chloromethylketone [PMID 30944281]; Acetylglucosamine [PMID 16431966]; Arsenic [PMID 17938729, 18414638, 23761297, 28793237].
ICAM1 is affected by Arsenic Trioxide [PMID 12083632, 15073043, 15894607, 18055984, 20471514, 23864846 and 3 more]; BAY11-7085 [PMID 16582018, 16606632, 22166487, 22313677]; Bandrowski's base [PMID 18202158, 21742781]; Bardoxolone methyl [PMID 35724838]; Bisphenol A diglycidyl ether [PMID 29162556]; CH-223191 [PMID 31748929]; Candesartan cilexetil [PMID 10517737]; Carboxyatractyloside [PMID 12952965]; Carnosol [PMID 20116392]; Chitosamine [PMID 16431966, 16822504, 17238806, 18949387, 19020780]; Copper [PMID 12633744, 30911355]; Curcumol [PMID 32344006]; D-mannitol [PMID 16285992]; Delta(9)-tetrahydrocannabinol [PMID 22198381]; Didecyldimethylammonium [PMID 32763356]; Dimaprit [PMID 11752121, 12364868, 12538815]; Enterolactone [PMID 29740324]; Evodiamine [PMID 15710601]; FREE Fe [PMID 12633744]; Flavonoids analog [PMID 15465739]; GW 3965 [PMID 19426978]; GW 4064 [PMID 16582018]; GW 501516 [PMID 23737761]; GW 6471 [PMID 31499122]; Glucosamine [PMID 16431966, 16822504, 17238806, 18949387, 19020780].
ICAM1 is affected by Glucose [PMID 15304054, 16285992, 21367880, 21373835, 21682256, 22074828 and 7 more]; Iron [PMID 12633744]; Isoangustone A [PMID 21367880]; L-ascorbic acid [PMID 12723939, 23114885, 25305479, 25551565, 35349355]; LY 364947 [PMID 21367880]; LY294002 [PMID 15994321, 25876056, 29329563]; Lactic Acid [PMID 29743441]; Manganese [PMID 17040939, 18317567, 19093460, 21169227, 27701121]; Methanandamide [PMID 22198381]; Methylthiouracil [PMID 26298005]; Mizolastine [PMID 11291777]; Mycotrienin I [PMID 21448188]; Mycotrienin II [PMID 21448188]; N(alpha)-methyl-L-tryptophan [PMID 22595364, 31054353]; N-acetyl-L-cysteine [PMID 10792388, 11736926, 17666914, 22093110, 23114885, 25876056 and 5 more]; N-benzyloxycarbonyl-L-leucyl-L-leucyl-L-leucinal [PMID 11698246, 12161520, 14572618]; N-desethylamiodarone [PMID 22785256]; N-methyl-4-phenylpyridinium [PMID 10737593]; N-methyl-N'-nitro-N-nitrosoguanidine [PMID 22001597]; N-tosyl-L-phenylalanyl chloromethyl ketone [PMID 11735124]; NSC 23766 [PMID 19632255, 22166487]; Niacin [PMID 16916501, 19159436, 20167660]; Nicotinic acid [PMID 16916501, 19159436, 20167660]; PP2 [PMID 19632255, 23864846, 24953245]; Polystyrenes [PMID 25102311].
ICAM1 is affected by Quinotrierixin [PMID 21448188]; Quinupristin-dalfopristin [PMID 16297520]; Ranitidine [PMID 11752121, 12538815]; Resveratrol [PMID 9846848, 12615669, 15637762, 16150460, 16178859, 16973825 and 14 more]; Rosiglitazone [PMID 17255338, 17394460, 18093596, 19417127, 21515302, 29910772]; S-(1,2-dichlorovinyl)-L-cysteine [PMID 35811015]; S-butyl-DL-homocysteine (S,R)-sulfoximine [PMID 11164475, 20116392, 20351055]; SB 203580 [PMID 10792388, 16582018, 19020780, 22226621]; SB-202190 [PMID 22074828, 23114885]; Silver [PMID 23086748]; Sodium salicylate [PMID 10328874]; Sulfates [PMID 21600003, 24385016]; Trienomycin A [PMID 21448188]; Triptolide [PMID 17931847]; Trolox [PMID 11163531]; U0126 [PMID 25876056]; Vanadium [PMID 26732377]; Vincristine [PMID 20624997, 23649840]; Vitamin E [PMID 11163531, 14602771, 23114885, 35349355]; Y-27632 [PMID 22226621]; Zinc deficiency [PMID 7893746, 16606632, 16979875, 30635848]; acetylsalicylic acid [PMID 14762100, 16310244, 18059344]; acteoside [PMID 21371465]; aflatoxin B1 [PMID 20106945]; albendazole [PMID 22785256].
ICAM1 is affected by aldehyde [PMID 25014914]; alginic acid [PMID 12723939]; all-trans-retinoic acid [PMID 15894607, 18055984, 23830798, 23864846, 24953245, 31934280 and 1 more]; allicin [PMID 12723939]; alloxan [PMID 18949387]; aluminium hydroxide [PMID 11160013]; aluminium oxide [PMID 18456438]; amiodarone [PMID 19774075, 22785256]; amosite asbestos [PMID 8817062]; amphotericin B [PMID 28534445]; anagliptin [PMID 31586451]; andrographolide [PMID 35724838]; anthra[1,9-cd]pyrazol-6(2H)-one [PMID 12832416, 22166487]; antimycin A [PMID 12952965]; apigenin [PMID 15113938, 15322261, 16987811]; apocynin [PMID 19632255, 20920494, 22414048, 26901245]; aripiprazole [PMID 31476115]; aristolochic acid A [PMID 33212167]; arsenite(3-) [PMID 31934280]; asbestos [PMID 22398240]; aspalathin [PMID 25338943, 25655391]; astemizole [PMID 17517105]; atazanavir sulfate [PMID 26968795]; atenolol [PMID 11163531]; atorvastatin [PMID 12615677, 19171469].
ICAM1 is affected by beclomethasone [PMID 9150321]; benzo[a]pyrene [PMID 19770486, 21632981, 22228805, 22313677, 22610609, 26238291 and 3 more]; benzo[a]pyrene diol epoxide I [PMID 19150397, 26238291]; beryllium sulfate [PMID 18539414]; bezafibrate [PMID 14602771]; bicalutamide [PMID 16317058]; biochanin A [PMID 22387535]; bisphenol A [PMID 25181051, 25619500, 26063408, 30352284, 30816183, 30903817 and 6 more]; bongkrekic acid [PMID 12952965]; bortezomib [PMID 18223231, 20471514, 25913414]; bromobenzene [PMID 19427879]; bucladesine [PMID 12093828, 12538815]; butanal [PMID 26079696]; butylated hydroxyanisole [PMID 36007723]; butyric acid [PMID 10656287]; cadmium dichloride [PMID 7536360, 11884233, 12204541, 15240131, 15964310, 16777358 and 4 more]; caffeine [PMID 28089782, 35688186]; calcidiol [PMID 34255241]; calcitriol [PMID 34255241]; cannabidiol [PMID 22198381, 31052254, 31587870, 33872753, 36519830]; capsazepine [PMID 22198381]; capsiate [PMID 12115659]; carbamazepine [PMID 24752500]; carbon monoxide [PMID 19608869]; carmustine [PMID 19856331].
ICAM1 is affected by carteolol [PMID 37120125]; cathelicidin [PMID 18949387]; celastrol [PMID 16769766]; celecoxib [PMID 14762100, 26513172]; cerivastatin [PMID 12615677]; ceruletide [PMID 17463185, 25035110]; chelator [PMID 30911355]; chenodeoxycholic acid [PMID 16582018, 21224055]; chloroquine [PMID 24145604]; chromium(3+) trichloride [PMID 23629852]; chromium(6+) [PMID 10983891]; chrysene [PMID 22313677]; chrysin [PMID 15322261, 16987811]; ciglitazone [PMID 17425601]; cimetidine [PMID 17189874]; cinnamaldehyde [PMID 18304597, 20351055, 30806763]; cisplatin [PMID 15701814, 15814532, 20702592, 24280081, 26546572, 27594783 and 2 more]; citral [PMID 29540657]; citric acid [PMID 29743441]; cobalt dichloride [PMID 16798617, 17553155, 21296072, 23629852]; colforsin daropate hydrochloride [PMID 12093828]; copper(II) sulfate [PMID 19549813, 24225134]; cordycepin [PMID 12398919]; cortisol [PMID 9150321, 10760263, 15358673]; crocidolite asbestos [PMID 25351596, 25757056].
ICAM1 is affected by curcumin [PMID 16219905, 16243823, 17666914, 17973899, 29244817]; cycloheximide [PMID 16087364]; cyclosporin A [PMID 12296857, 20106945, 21292993, 22147139, 25562108, 27585667]; cytochalasin D [PMID 15034928]; dabrafenib [PMID 27458080, 29042256]; deguelin [PMID 17015749, 22745725]; deoxycholic acid [PMID 16582018, 21224055]; deoxynivalenol [PMID 19549553]; desflurane [PMID 15781515]; dexamethasone [PMID 11557319, 11735124, 17522070, 17931847, 18055984, 22185406 and 1 more]; diallyl trisulfide [PMID 35022635]; dibenziodolium [PMID 19632255]; dibutyl phthalate [PMID 30218697, 34902519]; diclofenac [PMID 24752500]; dicloxacillin [PMID 14729754]; dicrotophos [PMID 28302478]; diethyl maleate [PMID 35724838]; diethyl phthalate [PMID 30842373]; dimethyl fumarate [PMID 26683377]; dimethyl sulfoxide [PMID 18539414]; dioxygen [PMID 12097231, 19324842, 21296072, 21382473, 22745725, 22860425 and 1 more]; diphenylmethane-4,4'-diisocyanate [PMID 11698162]; disodium selenite [PMID 11888521]; docosahexaenoic acid [PMID 31499122]; donepezil hydrochloride [PMID 32174113].
ICAM1 is affected by doramapimod [PMID 19427879]; dorsomorphin [PMID 20580385, 27188386]; doxorubicin [PMID 1940584, 7655449, 10656287, 17582587, 26678157, 28318631 and 3 more]; enalapril [PMID 28973481]; entinostat [PMID 26272509, 27188386]; erythromycin A [PMID 14729754, 16297520]; etacrynic acid [PMID 35724838]; ethanol [PMID 23300006, 27984176]; etoricoxib [PMID 17931847]; eugenol [PMID 21628959, 30806763]; famotidine [PMID 11752121, 12364868, 12538815]; farnesol [PMID 30806763]; farnesyl pyrophosphate [PMID 10946302]; fenbuconazole [PMID 15942997]; fenofibrate [PMID 20580385]; ferric oxide [PMID 21439359]; ferrous oxide [PMID 21439359]; fexofenadine [PMID 16270723]; filipin III [PMID 19632255]; fluoranthene [PMID 22313677]; fluoride salt [PMID 34780879]; fluorocarbon [PMID 21933601]; fluticasone [PMID 9150321]; fluvoxamine [PMID 27803785]; formaldehyde [PMID 11929495, 23649840].
ICAM1 is affected by fructose [PMID 18508964]; galangin [PMID 16987811]; gallocatechin [PMID 26187476]; garcinol [PMID 22748497]; gemcitabine [PMID 20531411]; genistein [PMID 9372618]; geraniol [PMID 27107694, 30141137]; glucocorticoid [PMID 15553846]; glutathione [PMID 20351055]; glycidyl methacrylate [PMID 36641056]; gold molecular entity [PMID 30096344]; graphene oxide [PMID 33973267]; helenalin [PMID 15894585]; herbimycin [PMID 12044887]; hesperidin [PMID 17400256, 22074828]; heterocyclic compound [PMID 26683377]; hexadecanoic acid [PMID 27107694]; hexamethylene diisocyanate [PMID 11698162]; histamine [PMID 11752121, 12364868, 12538815]; hydralazine [PMID 17183730]; hydrogen chloride [PMID 29743441]; hydrogen peroxide [PMID 10644010, 11378323, 20044591, 20351055, 25305479, 28214884 and 1 more]; hydroquinone [PMID 15816534]; hydroxysafflor yellow A [PMID 22007554, 32705535]; hydroxytyrosol [PMID 12615669, 21384152].
ICAM1 is affected by hyperforin [PMID 15622447]; ibuprofen [PMID 16769766, 17931847]; imatinib methanesulfonate [PMID 21935477]; imidurea [PMID 29743441]; indometacin [PMID 28628672]; indoxyl sulfate [PMID 22056374, 33458837]; irinotecan [PMID 15886469]; iron dichloride [PMID 35984750]; iron(2+) sulfate (anhydrous) [PMID 27424009]; isovitexin 8-C-beta-glucoside [PMID 26084452]; ivermectin [PMID 32959892]; jaspamide [PMID 15034928]; kaempferol [PMID 15322261, 16987811, 18394220]; kaempferol 3-O-beta-D-glucosyl-(1->2)-beta-D-glucoside [PMID 22178603]; ketotifen [PMID 12121561]; leukotriene D4 [PMID 15947480]; levofloxacin [PMID 32035082]; linalool [PMID 28567457, 29029310]; lipopolysaccharide [PMID 8566054, 10328874, 10653605, 10975854, 12538815, 15358673 and 52 more]; lithium chloride [PMID 23527032]; lithocholic acid [PMID 16582018, 24742700]; lopinavir [PMID 26968795]; losartan [PMID 10517737]; lucanthone [PMID 21148553]; luteolin [PMID 15113938, 15322261].
ICAM1 is affected by luteolin 7-O-neohesperidoside [PMID 26084452]; lycopene [PMID 22429818, 25551565]; lysophosphatidylcholine [PMID 27257344]; manganese(II) chloride [PMID 23329836, 27701121]; mangiferin [PMID 15161907]; medroxyprogesterone acetate [PMID 11756571, 12093828, 15358673]; melittin [PMID 12697458]; melphalan [PMID 16025434]; methamphetamine [PMID 24430743, 25523949]; methapyrilene [PMID 28935588]; methotrexate [PMID 15476228, 20885979, 21678067, 25575725]; methylarsonous acid [PMID 22108045]; methylisothiazolinone [PMID 30806763]; methylmercury chloride [PMID 28001369, 31378766]; mevalonic acid [PMID 10946302, 20863785]; mifepristone [PMID 15358673]; miquelianin [PMID 27257344]; mono(2-ethylhexyl) phthalate [PMID 36113809]; naringin [PMID 22074828, 25391245]; nebivolol [PMID 17310107]; nickel atom [PMID 7864660, 15715515, 19781536, 23195993, 24768652, 25583101]; nickel dichloride [PMID 15737199, 17312168, 24080332, 33774146]; nickel sulfate [PMID 18202158, 19702435, 20417223, 29540657]; nicotinamide [PMID 24145604]; nimesulide [PMID 12121561].
ICAM1 is affected by nitric oxide [PMID 14762100]; nitrogen dioxide [PMID 22331494]; o-anisidine [PMID 28089782]; octanoic acid [PMID 30842373]; oleanolic acid [PMID 20005942, 22386814]; oleuropein [PMID 12615669]; ozone [PMID 22196529, 24385016, 31476115, 34911549]; p-chloromercuribenzoic acid [PMID 26272509, 27188386]; p-cresol [PMID 12427124]; paclitaxel [PMID 12649748, 18058816]; panobinostat [PMID 26272509, 27188386]; paracetamol [PMID 11019995, 12153990, 14557383, 16781746, 21420995, 22230336 and 6 more]; paraquat [PMID 10644010, 17015168, 35707280]; parthenolide [PMID 22748497]; pelargonidin [PMID 30753810]; pentanal [PMID 26079696]; peptidoglycan [PMID 15860229]; perfluorononanoic acid [PMID 32588087]; perfluorooctane-1-sulfonic acid [PMID 22269386]; phenanthrene [PMID 22313677]; phenobarbital [PMID 19159669]; phorbol 13-acetate 12-myristate [PMID 10484327, 11164475, 12161520, 17309078, 20920494, 30218697 and 1 more]; phthalic anhydride [PMID 29540657]; pimecrolimus [PMID 12296857]; polymyxin B2 [PMID 24080332, 30944281].
ICAM1 is affected by polyphenol [PMID 15465739, 21682256]; polyphosphates [PMID 27458080, 27481191]; polysaccharide [PMID 15894585, 25305479]; potassium chloride [PMID 30842373]; potassium dichromate [PMID 10983891]; progesterone [PMID 15358673, 20226447, 21242819]; propanal [PMID 26079696]; pterostilbene [PMID 22450950, 22572619]; puerarin [PMID 21884717]; pyrene [PMID 22313677]; pyrrolidine dithiocarbamate [PMID 10495789, 12131776, 14572618]; quartz [PMID 27381660, 27917503]; quercetin [PMID 10484327, 14628445, 15113938, 15322261, 16987811, 17880982 and 9 more]; reactive oxygen species [PMID 25800948, 29618713]; resorcinol [PMID 30806763]; ribavirin [PMID 12853993]; ribonucleotide; rimonabant [PMID 21373835]; ritonavir [PMID 26968795]; romidepsin [PMID 18223231]; rotenone [PMID 12952965, 25843018, 30141137]; salicylic acid [PMID 30842373]; sarpogrelate [PMID 23111892]; senecionine [PMID 35357534]; silicon dioxide [PMID 21540303, 23221170, 23806026, 25351596, 25895662, 27917503 and 1 more].
ICAM1 is affected by silver molecular entity [PMID 30096344]; simvastatin [PMID 10946302, 12615677, 14602771, 15234187, 16054375, 16193989 and 6 more]; sodium arsenite [PMID 9176145, 12634122, 19371606, 25058445, 25270620, 28973481 and 3 more]; sodium chloride [PMID 11378323, 23629852]; sodium dodecyl sulfate [PMID 11378323]; sodium fluoride [PMID 10946302, 22093110, 27750169, 28012895]; spiro compound [PMID 25320076]; stattic [PMID 29329563]; succimer [PMID 26378955]; sulfasalazine [PMID 11264155, 15553846, 17259377, 20823682]; sulforaphane [PMID 16890772, 26833863, 33894213, 35724838]; sulindac [PMID 18059344]; telmisartan [PMID 22124178]; tert-butyl hydroperoxide [PMID 15336504, 25522270, 28063877]; tetrachloro-1,4-benzoquinone [PMID 26901245]; tetrathiomolybdate(2-) [PMID 24225134]; thiram [PMID 25752435]; tibolone [PMID 17882670]; titanium dioxide [PMID 20005940, 22352400, 23409001, 27760801, 29244817, 30626778 and 1 more]; toluene 2,4-diisocyanate [PMID 11698162, 12789230, 17015710]; tributylstannane [PMID 36319700]; trierixin [PMID 21448188]; triterpene [PMID 27287417, 27887929]; troglitazone [PMID 11401521, 17425601, 21515302]; trovafloxacin [PMID 32035082].
ICAM1 is affected by ursolic acid [PMID 20005942, 21539908]; valproic acid [PMID 17183730, 23179753, 29154799]; valsartan [PMID 28973481]; vincaleukoblastine [PMID 12649748]; vorinostat [PMID 16377638]; wortmannin [PMID 23114885]; xanthohumol [PMID 23503627]; xi-3-(4-Isopropylphenyl)-2-methylpropanal [PMID 29540657]; zerumbone [PMID 16007145]; zinc acetate [PMID 24080332]; zinc oxide [PMID 21974847, 22166487, 24746987]; zinc protoporphyrin [PMID 17066447, 19608869]; zinc sulfate [PMID 16606632]; zoledronic acid [PMID 19446661].
ICAM1 is in a complex with NFKB1; REL; RELA.